ModelSEED model template for mycobacteria. Each reaction is followed by the functional roles that bring it into a model.

GDP-L-fucose + Lc4Cer <=> GDP + IV2Fuc-nLc4Cer (rxn31293; gapfilling)
GDP-L-fucose + nLc5Cer <=> GDP + Type II B antigen (rxn31294; gapfilling)
GDP-L-fucose + nLc6Cer <=> GDP + VI2Fuc-nLc6 (rxn31296; gapfilling)
GDP-L-fucose + iso-nLc8Cer <=> GDP + Monofucosyllactoisooctaosylceramide (rxn31298; gapfilling)
GDP-L-fucose + Monofucosyllactoisooctaosylceramide <=> GDP + (Gal)4(Glc)1(GlcNAc)3(LFuc)2(Cer)1 (rxn31496; gapfilling)
GDP-L-fucose + Lc4Cer <=> GDP + IV2Fuc-Lc4Cer (rxn31301; gapfilling)
GDP-L-fucose + (Gal)3(GalNAc)1(Glc)1(GlcNAc)1(LFuc)1(Cer)1 <=> GDP + Type IIIH glycolipid (rxn31494; gapfilling)
GDP-L-fucose + (Gal)4(GalNAc)1(Glc)1(GlcNAc)2(LFuc)1(Cer)1 <=> GDP + (Gal)4(GalNAc)1(Glc)1(GlcNAc)2(LFuc)2(Cer)1 (rxn31495; gapfilling)
GDP-L-fucose + (Gal)3(Glc)1(GlcNAc)1(Cer)1 <=> GDP + Type IB glycolipid (rxn31497; gapfilling)

The pathway above is Glycosphingolipid biosynthesis - lacto and neolacto series.